Lhx9 (LIM homeobox protein 9)
Mus musculus, TRRUST v2

Content: regulatory links found by sentence-based text mining and checked by hand

Targets, direction not stated (1):
- Rig1 (regulation of Igh-1b 1): PMID 18701067
